PAGE4
Organism: Homo sapiens
Identifier: O60829
Protein name: P antigen family member 4

Regulation collected from pathway and interaction resources:
HIPK1 (Homeodomain-interacting protein kinase 1) activates PAGE4 [PhosphoSite, REACH, RLIMS-P, SIGNOR, Sparser, iPTMnet; PMID 24559171, 27270343, 28289210, 28362316, 29560343]
CLK2 (Dual specificity protein kinase CLK2) acts on PAGE4 [PhosphoSite; PMID 24559171, 26242913, 28289210]
Signalling regulators without a cited paper, each activates PAGE4: PIM1, PRKCA [Wang]
CTCF (Transcriptional repressor CTCF) represses transcription of PAGE4 [ORegAnno, PAZAR, DoRothEA confidence A; PMID 22951020]
Phosphorylation at Ser7 by CLK2 [PhosphoSite]
Phosphorylation at Ser9 by CLK2 [PhosphoSite]
Phosphorylation at Thr51 by HIPK1 [PhosphoSite, REACH, RLIMS-P, SIGNOR, Sparser; PMID 24559171, 27270343, 28289210, 28362316, 29560343]; CLK2 [PhosphoSite]
Phosphorylation at Thr71 by CLK2 [PhosphoSite]
Phosphorylation at Ser73 by CLK2 [PhosphoSite]
Phosphorylation at Ser79 by CLK2 [PhosphoSite]
Phosphorylation at Thr85 by CLK2 [PhosphoSite]
Phosphorylation at Thr94 by CLK2 [PhosphoSite]

Intercellular roles and location: intracellular